Ligand: piperaquine
Type: synthetic organic, approved drug

Targets:
-  (pIC50 8.0; plasmodium falciparum w2; [3H]-hypoxanthine incorporation; PMID 22363211)
-  (pIC50 8.0; plasmodium falciparum v1/s; [3H]-hypoxanthine incorporation; PMID 22363211)
-  (pIC50 8.1; plasmodium falciparum d6; [3H]-hypoxanthine incorporation; PMID 22363211)
-  (pIC50 8.1; plasmodium falciparum tm90c2a; [3H]-hypoxanthine incorporation; PMID 22363211)
-  (pIC50 8.1; plasmodium falciparum 7g8; [3H]-hypoxanthine incorporation; PMID 22363211)
-  (pIC50 8.1; plasmodium falciparum k1; [3H]-hypoxanthine incorporation; PMID 22363211)
-  (pIC50 8.1; plasmodium falciparum nf54; [3H]-hypoxanthine incorporation; PMID 22363211)